Curated chemical-gene interactions, Comparative Toxicogenomics Database
Organism: Bos taurus

The compound results in decreased activity of protein:
- LPO (PMID 31729792)

Interactions in context:
- the compound inhibits the reaction [perhydroxyl radical results in decreased activity of ALPI protein] (PMID 17705259)
- the compound inhibits the reaction [Reactive Oxygen Species results in decreased activity of ALPI protein] (PMID 17705259)
- the compound inhibits the reaction [[[LPO protein co-treated with Hydrogen Peroxide] results in increased oxidation of Acrylonitrile] which results in increased chemical synthesis of Cyanides] (PMID 19825401)

Compound: 6-hydroxy-2,5,7,8-tetramethylchroman-2-carboxylic acid (MeSH C010643)
